# fre

Organism: Escherichia coli K-12 MG1655
Source: RegulonDB 14.5
Location: 4026527-4027228, forward strand
Promoter sequences: the transcription start is the capital letter

Genes in order:
1. fre (b3844): NAD(P)H-flavin reductase

Transcription units:
- fre, from promoter frep1, start -84 from fre, sequence gaatggggacgtcccatcaaaaaagatccagatgttgtcgcgcatattgacgccatctggGatgaactggctatttttaac. Weak evidence.
- fre, from promoter frep2, start -42 from fre, sequence catattgacgccatctgggatgaactggctatttttaacaacggtaaaagcgcctgatgcGcgtttgttttgccctattta. Weak evidence.
